A compound

[Properties]
- Formula: C22H30N2O2S
- Exact mass: 386.2028
- Mol weight: 386.55

The compound described above: Sufentanil
KEGG compound C08022

[Comment]
- Same as: D05938

[Cross-references]
- CAS: 56030-54-7
- PubChem: 10222
- ChEBI: 9316
- NIKKAJI: J11.105H
